verlukast
Cavia porcellus, Comparative Toxicogenomics Database, MeSH C059141

Interactions in context:
- verlukast inhibits the reaction [[KNG1 protein results in increased activity of BDKRB2 protein] which results in increased secretion of Adenosine Triphosphate] (PMID 20135098)
- verlukast inhibits the reaction [TAC1 protein results in increased secretion of Adenosine Triphosphate] (PMID 20736509)
